EC 3.2.1.21: beta-glucosidase (BRENDA) (part 12 of 32)
Reaction: Hydrolysis of terminal, non-reducing beta-D-glucosyl residues with release of beta-D-glucose

Protein in Termitomyces clypeatus: studied in [Sengupta 1991, Pal 2010, Ghorai 2010]
Natural substrates and products in Termitomyces clypeatus: 4-O-beta-D-glucopyranosyl-D-glucose + H2O -> beta-D-glucose + D-glucose (cellobiose) [Sengupta 1991]; 4-O-beta-D-glucopyranosyl-D-glucose + H2O -> beta-D-glucose + D-glucose (one of the two best substrates) [Sengupta 1991]; 6-O-beta-D-glucopyranosyl-D-glucose + H2O -> beta-D-glucose + D-glucose (low activity) [Sengupta 1991]; 6-O-beta-D-glucopyranosyl-D-glucose + H2O -> beta-D-glucose + D-glucose (gentiobiose) [Sengupta 1991]
Substrates and products in Termitomyces clypeatus: (2-hydroxymethylphenyl)-beta-D-glucopyranoside + H2O -> 2-hydroxymethylphenol + beta-D-glucose (low activity) [Sengupta 1991]; (2-hydroxymethylphenyl)-beta-D-glucopyranoside + H2O -> 2-hydroxymethylphenol + beta-D-glucose (salicin) [Sengupta 1991]; 4-nitrophenyl beta-D-glucopyranoside + H2O -> 4-nitrophenol + D-glucopyranose (one of the two best substrates) [Sengupta 1991]; cellobiose + H2O -> 2 beta-D-glucose [Sengupta 1991, Pal 2010, Ghorai 2010]; methyl-beta-D-glucoside + H2O -> beta-D-glucose + methanol (very low activity) [Sengupta 1991]; 4-nitrophenyl beta-D-glucopyranoside + H2O -> 4-nitrophenol + D-glucopyranose (the enzyme had higher specific activity against 4-nitrophenyl beta-D-glucopyranoside than cellobiose) [Pal 2010]; methyl beta-D-glucopyranoside + H2O -> ? [Pal 2010]; the purified enzyme shows substrate specificity only towards substrates with beta-1,4 linkages and displays no hydrolytic activity towards 2-nitrophenyl apha-D-galactopyranoside, methyl alpha-D-galactopyranoside, melibiose, carboxymethyl cellulose, and starch [Pal 2010]; salicin + H2O -> ? [Pal 2010]; 4-nitrophenyl beta-D-glucopyranoside + H2O -> 4-nitrophenol + D-glucopyranose [Ghorai 2010]; does not hydrolyze 2-nitrophenyl alpha-D-galactopyranoside, methyl beta-D-glucopyranoside, carboxymethylcellulose, methyl alpha-D-galactopyranoside, maltose, and trehalose [Ghorai 2010]
Activators (+) in Termitomyces clypeatus: beta-mercaptoethanol (the purified enzyme shows 152.9% relative activity at 1% (v/v)) [Pal 2010]; dithiothreitol (the purified enzyme shows 108.4% relative activity at 20 mM) [Pal 2010]; 2-mercaptoethanol (129.9% relative activity of cellobiase produced in the presence of 2-deoxy-D-glucose at 1-2 mM) [Ghorai 2010]
Inhibitors (-) in Termitomyces clypeatus: beta-D-glucose (competitive inhibition, Ki: 1.7 mM) [Sengupta 1991]; cellobiose (competitive inhibition, Ki: 1.9 mM) [Sengupta 1991]; Cu2+ (20% inhibition at 2 mM) [Sengupta 1991]; Hg2+ (50% inhibition at 2 mM) [Sengupta 1991]; N-bromosuccinimide (93% inhibition at 0.5 mM) [Sengupta 1991]; p-chloromercuribenzoic acid (70% inihibition at 0.5 mM) [Sengupta 1991]; SDS (30% inhibition at 35 mM) [Sengupta 1991]; 2-deoxy-D-glucose [Pal 2010]; beta-mercaptoethanol (the mycelial extract shows 87.1% residual activity at 1% (v/v)) [Pal 2010]; Ca2+ (the mycelial extract shows 59.5% residual activity at 20 mM, the purified enzyme shows 53.5% residual activity at 20 mM) [Pal 2010]; Cu2+ (the mycelial extract shows 58.1% residual activity at 2 mM, the purified enzyme shows 44.4% residual activity at 2 mM) [Pal 2010]; dithiothreitol (the mycelial extract shows 75.7% residual activity at 20 mM) [Pal 2010]; EDTA (the mycelial extract shows 64.3% residual activity at 20 mM, the purified enzyme shows 37.4% residual activity at 20 mM) [Pal 2010]; Hg2+ (the mycelial extract shows 26.8% residual activity at 20 mM, the purified enzyme shows 1.2% residual activity at 20 mM) [Pal 2010]; K+ (the mycelial extract shows 70.9% residual activity at 20 mM, the purified enzyme shows 41.5% residual activity at 20 mM) [Pal 2010]; Mg2+ (the mycelial extract shows 62.1% residual activity at 20 mM, the purified enzyme shows 39.2% residual activity at 20 mM) [Pal 2010]; Mn2+ (the mycelial extract shows 42.9% residual activity at 20 mM, the purified enzyme shows 26.3% residual activity at 20 mM) [Pal 2010]; p-chloromercuribenzoic acid (the mycelial extract shows 66.9% residual activity at 0.5 mM, the purified enzyme shows 36.9% residual activity at 0.5 mM) [Pal 2010]; SDS (the mycelial extract shows no residual activity at 0.05% (v/v), purified enzyme shows 50% residual activity at 0.05% (v/v)) [Pal 2010]; Sodium azide (the mycelial extract shows 67.6% residual activity at 20 mM, the purified enzyme shows 42.7% residual activity at 20 mM) [Pal 2010]; Triton X-100 (the mycelial extract shows 70.6% residual activity at 1% (v/v), the purified enzyme is not inhibited by 1% (v/v) Triton X-100) [Pal 2010]; Urea (the mycelial extract shows 8% residual activity at 4 M, the purified enzyme shows 66% residual activity at 4 M) [Pal 2010]; Zn2+ (the mycelial extract shows 38.6% residual activity at 20 mM, the purified enzyme shows 30.3% residual activity at 20 mM) [Pal 2010]
Inhibitors (-) in Termitomyces clypeatus: 2-deoxy-D-glucose (82.7% residual activity of cellobiase produced in the presence of 2-deoxy-D-glucose at 1 mg/ml) [Ghorai 2010]; 4-chloromercuribenzoate (63.1% residual activity of cellobiase produced in the presence of 2-deoxy-D-glucose at 0.5 mM) [Ghorai 2010]; beta-mercaptoethanol (79-22% residual activity of cellobiase produced in the presence of 2-deoxy-D-glucose at 10-20 mM) [Ghorai 2010]; Cu2+ (78.4% residual activity of cellobiase produced in the presence of 2-deoxy-D-glucose at 2.0 mM) [Ghorai 2010]; D-glucose (14.6% residual activity of cellobiase produced in the presence of 2-deoxy-D-glucose at 20 mg/ml) [Ghorai 2010]; EDTA (69.1% residual activity of cellobiase produced in the presence of 2-deoxy-D-glucose at 20 mM) [Ghorai 2010]; guanidine hydrochloride (83.3-45.5% residual activity of cellobiase produced in the presence of 2-deoxy-D-glucose at 1-2 M) [Ghorai 2010]; Hg2+ (40.9% residual activity of cellobiase produced in the presence of 2-deoxy-D-glucose at 2.0 mM) [Ghorai 2010]; KCl (80.3% residual activity of cellobiase produced in the presence of 2-deoxy-D-glucose at 20 mM) [Ghorai 2010]; Mn2+ (54.7% residual activity of cellobiase produced in the presence of 2-deoxy-D-glucose at 20 mM) [Ghorai 2010]; Sodium azide (77.8% residual activity of cellobiase produced in the presence of 2-deoxy-D-glucose at 20 mM) [Ghorai 2010]; Urea (69% residual activity of cellobiase produced in the presence of 2-deoxy-D-glucose at 4 M) [Ghorai 2010]; Zn2+ (67.5% residual activity of cellobiase produced in the presence of 2-deoxy-D-glucose at 2.0 mM) [Ghorai 2010]
KM in Termitomyces clypeatus: 1.25 mM for cellobiose [Sengupta 1991]; 0.131 mM for 4-nitrophenyl-beta-D-glucopyranoside (mycelial extract) [Pal 2010]; 0.148 mM for 4-nitrophenyl-beta-D-glucopyranoside (purified enzyme) [Pal 2010]; 0.187 mM for 4-nitrophenyl-beta-D-glucopyranoside (purified enzyme, in 0.1 M NaOAc buffer, pH 5.0, at 45°C) [Ghorai 2010]
Specific activity in Termitomyces clypeatus: 57.47 µmol/min/mg [Sengupta 1991]; 0.09 µmol/min/mg (purified enzyme, using methyl beta-D-glucopyranoside as substrate) [Pal 2010]; 0.14 µmol/min/mg (purified enzyme, using salicin as substrate) [Pal 2010]; 0.15 µmol/min/mg (purified enzyme, using cellobiose as substrate) [Pal 2010]; 0.54 µmol/min/mg (purified enzyme, using 4-nitrophenyl.beta-D-glucopyranoside as substrate) [Pal 2010]; 43.3 µmol/min/mg (mycelial extract) [Pal 2010]; 17.9 µmol/min/mg (purified enzyme, using 4-nitrophenyl-beta-D-glucopyranoside as substrate, in 0.1 M NaOAc buffer, pH 5.0, at 45°C) [Ghorai 2010]; 57.14 µmol/min/mg (crude filtrate, using 4-nitrophenyl-beta-D-glucopyranoside as substrate, in 0.1 M NaOAc buffer, pH 5.0, at 45°C) [Ghorai 2010]
Localisation in Termitomyces clypeatus: extracellular [Sengupta 1991, Ghorai 2010]; intracellular (present in the very early growth phase) [Sengupta 1991]
Source tissue in Termitomyces clypeatus: cell culture [Sengupta 1991]; mycelium [Pal 2010]
Post-translational modification in Termitomyces clypeatus: glycoprotein (24% carbohydrate content) [Sengupta 1991]
Molecular weight in Termitomyces clypeatus: 450000 Da (gel filtration) [Sengupta 1991]; 6688 Da (MALDI-TOF mass spectrometry, in the presence of 2-deoxy-D-glucose) [Pal 2010]; 116000 Da (SDS-PAGE) [Pal 2010, Ghorai 2010]; 125900 Da (HPGPLC column chromatography) [Pal 2010]; 57300 Da (high-performance gel-permeation liquid chromatography) [Ghorai 2010]
pH optimum in Termitomyces clypeatus: 5 [Sengupta 1991]; 5.4 [Ghorai 2010]
pH range in Termitomyces clypeatus: 3-8 [Ghorai 2010]
Temperature optimum in Termitomyces clypeatus: 65 °C [Sengupta 1991]; 45 °C [Pal 2010, Ghorai 2010]
Temperature range in Termitomyces clypeatus: 30-60 °C [Ghorai 2010]
pH stability in Termitomyces clypeatus: 2-10 (stable within for 30 min) [Sengupta 1991]; 5-9 (residual activity is 80-100% between pH ranges 5.0-8.0, the stability of the enzyme in mycelia extract is comparatively low at acidic pH and the enzyme is most stable at pH 9.0, the purified enzyme shows more than 95% residual activity between pH ranges 6.0-7.0) [Pal 2010]
Thermal stability in Termitomyces clypeatus: 60 °C (stable up to for 30 min) [Sengupta 1991]; 40-80 °C (the purified enzyme has about 80% and 46% residual activities at 60°C and 80°C, unpurified mycelia extract enzyme has 86%, 60% and 22% residual activities at 40°C, 60°C, and 80°C, respectively. The thermal stability 70°C is 64%) [Pal 2010]
Stability in Termitomyces clypeatus: less glycosylated cellobiase is resistant towards proteolytic as well as endoglycosidase-H digestion and shows higher stability than native enzyme due to increased aggregation of the protein [Ghorai 2010]
Purification in Termitomyces clypeatus: to homogeneity, HPLC chromatography [Sengupta 1991]; HPGPLC column chromatography, Sephacryl S-200 gel filtration and DEAE Sephadex gel filtration [Pal 2010]; purified in the presence and absence of 2-deoxy-D-glucose by ultrafiltration, DEAE Sephadex A-50 gel filtration, high-performance gel-permeation liquid chromatography, and Sephacryl S-200 gel filtration [Ghorai 2010]
Application in Termitomyces clypeatus: synthesis (the enzyme is useful in synthetic biology to produce complex bioactive glycosides and to avoid chemical hazards) [Pal 2010]
Names used in Termitomyces clypeatus: cellobiase [Pal 2010, Ghorai 2010]

Protein in Prunus dulcis: var. sativa [Dale 1985, Wiseman 1982]; studied in [Chang 2007, Charles 2009, Cagnoni 2009, Scherpenzeel 2010, Mazzei 2009, Arcelli 2010, Hansson 2001b, Young 2008, Sanchez-Fernandez 2014]; cultivars Ramillete, Lauranne, and S3067 [Sanchez-Perez 2009]
Natural substrates and products in Prunus dulcis: 4-O-beta-D-glucopyranosyl-D-glucose + H2O -> beta-D-glucose + D-glucose (cellobiose) [Wiseman 1982]
Substrates and products in Prunus dulcis: 4-nitrophenyl beta-D-fucoside + H2O -> 4-nitrophenol + beta-D-fucose [Dale 1985]; 4-nitrophenyl beta-D-galactoside + H2O -> 4-nitrophenol + beta-D-galactose [Dale 1985]; 4-nitrophenyl beta-D-glucopyranoside + H2O -> 4-nitrophenol + D-glucopyranose [Dale 1985, Wiseman 1982, Cagnoni 2009]; 4-nitrophenyl beta-D-xylopyranoside + H2O -> 4-nitrophenol + beta-D-xylose [Dale 1985, Wiseman 1982]; methyl-beta-D-glucoside + H2O -> beta-D-glucose + methanol [Wiseman 1982]; 4-nitrophenyl beta-D-glucopyranoside + H2O -> 4-nitrophenol + beta-D-glucose [Chang 2007, Young 2008]; pyridoxine + D-galactose -> 7-O-(alpha-D-galactopyranosyl)pyridoxine + 7-O-(beta-D-galactopyranosyl)pyridoxine + 6-O-(alpha-D-galactopyranosyl)pyridoxine (product: yield 40%, with 27% 7-O-(alpha-D-galactopyranosyl)pyridoxine, 26% 7-O-(beta-D-galactopyranosyl)pyridoxine, and 47% 6-O-(alpha-D-galactopyranosyl)pyridoxine) [Charles 2009]; pyridoxine + D-glucose -> 7-O-(alpha-D-glucopyranosyl)pyridoxine + 7-O-(beta-D-glucopyranosyl)pyridoxine + 6-O-(alpha-D-glucopyranosyl)pyridoxine (product: yield 36%, with 39% 7-O-(alpha-D-glucopyranosyl)pyridoxine, 41% 7-O-(beta-D-glucopyranosyl)pyridoxine and 20% 6-O-(alpha-D-glucopyranosyl)pyridoxine) [Charles 2009]; pyridoxine + D-mannose -> 7-O-(alpha-D-mannopyranosyl)pyridoxine + 7-O-(beta-D-mannopyranosyl)pyridoxine + 6-O-(alpha-D-mannopyranosyl)pyridoxine (product: yield 23%, with 34% 7-O-(alpha-D-mannopyranosyl)pyridoxine, 42% 7-O-(beta-D-mannopyranosyl)pyridoxine, and 24% 6-O-(alpha-D-mannopyranosyl)pyridoxine) [Charles 2009]; 4-methylumbelliferyl-beta-D-glucoside + H2O -> 4-methylumbelliferone + beta-D-glucose [Scherpenzeel 2010]; oleuropein + H2O -> oleuropein aglycone + D-glucopyranose [Mazzei 2009]; salicin + H2O -> beta-D-glucose + 2-(hydroxymethyl)phenol [Mazzei 2009]; 6-bromo-2-naphthyl-beta-D-glucopyranoside + H2O -> 6-bromo-2-naphthol + beta-D-glucopyranose [Sanchez-Perez 2009]; 4-nitrophenyl beta-D-glucoside + H2O -> 4-nitrophenol + beta-D-glucose (the enzyme catalyses both hydrolysis and transglycosylation) [Hansson 2001b]; the selectivity hexanol vs. water increases with increasing water activity in the reaction medium. It seems that the ideal condition for the transglycosylation reaction is a water activity close to 1.0 [Hansson 2001b]; cellobiose + H2O -> 2 beta-D-glucose [Young 2008]
Activators (+) in Prunus dulcis: no activation by microwave (300 W) [Young 2008]
Inhibitors (-) in Prunus dulcis: 1-deoxynojirimycin (fairly potent inhibitor, Ki: 0.029 mM) [Dale 1985]; 2-deoxy-2-[(p-chlorobenzyl)amino]glucose (Ki: 3 mM) [Dale 1985]; 3-deoxy-3-aminoglucose (Ki: 8 mM) [Dale 1985]; beta-D-glucose (competitive inhibition, Ki: 189 mM) [Dale 1985]; D-glucono-1,5-lactone (fairly potent inhibitor, Ki: 0.2 mM) [Dale 1985]; L-ascorbic acid (Ki: 2 mM) [Dale 1985]; N-methylglucamine (Ki: 1 mM) [Dale 1985]; beta-D-glucose [Wiseman 1982]; conduritol-B-epoxide (bound as an ester of (+) chiro-inositol to aspartic acid) [Wiseman 1982]; not inhibited by 2-propyl 3-deoxy-4-S-(beta-D-xylopyranosyl)-4-thio-alpha-D-xylohexopyranoside and 2-propyl 3-deoxy-4-S-(beta-D-xylopyranosyl)-4-thio-alpha-D-xylo-hexopyranoside [Cagnoni 2009]; 1-deoxynojirimycin [Scherpenzeel 2010]; 4-[4-(cyanomethoxy)phenyl]-4-oxo-N-{3-[(2R,3R,4R,5S)-3,4,5-trihydroxy-2-(hydroxymethyl)piperidin-1-yl]propyl}butanamide [Scherpenzeel 2010]; N-{3-[4-(cyanomethoxy)benzoyl]benzoyl}propylamido-1-deoxynojirimycin [Scherpenzeel 2010]; (1S,5S)-3-methylidene-6,8-bis[(1S)-1-phenylethyl]-6,8-diazabicyclo[3.2.2]nonane-7,9-dione [Arcelli 2010]; (2S,5S)-2-benzyl-3,11-bis[(1S)-1-phenylethyl]-2,3,5,6-tetrahydro-5,2-(epiminomethano)-3-benzazocine-4,12(1H)-dione [Arcelli 2010]; (2S,5S)-2-methyl-3,11-bis[(1S)-1-phenylethyl]-2,3,5,6-tetrahydro-5,2-(epiminomethano)-3-benzazocine-4,12(1H)-dione [Arcelli 2010]; (2S,5S)-3,11-bis[(1S)-1-phenylethyl]-2,3,5,6-tetrahydro-5,2-(epiminomethano)-3-benzazocine-4,12(1H)-dione [Arcelli 2010]; 3,8-dibutylamino-7,8-dideoxy-5-octylimino-6-oxa-3-epi-australine [Sanchez-Fernandez 2014]; 7,8-dideoxy-3,8-didodecylamino-5-octylimino-6-oxa-3-epi-australine [Sanchez-Fernandez 2014]; 7,8-dideoxy-3,8-dioctylamino-5-octylimino-6-oxa-3-epi-australine [Sanchez-Fernandez 2014]; 7,8-dideoxy-3-hydroxy-8-octylamino-5-octylimino-6-oxa-3-epi-australine [Sanchez-Fernandez 2014]; 7,8-dideoxy-8-dodecylamino-3-hydroxy-5-octylimino-6-oxa-3-epi-australine [Sanchez-Fernandez 2014]; 8-butylamino-7,8-dideoxy-3-hydroxy-5-octylimino-6-oxa-3-epi-australine [Sanchez-Fernandez 2014]
Ki in Prunus dulcis: 0.0013 mM for N-{3-[4-(cyanomethoxy)benzoyl]benzoyl}propylamido-1-deoxynojirimycin [Scherpenzeel 2010]; 0.0064 mM for 4-[4-(cyanomethoxy)phenyl]-4-oxo-N-{3-[(2R,3R,4R,5S)-3,4,5-trihydroxy-2-(hydroxymethyl)piperidin-1-yl]propyl}butanamide [Scherpenzeel 2010]; 0.167 mM for 1-deoxynojirimycin [Scherpenzeel 2010]; 0.45 mM for (1S,5S)-3-methylidene-6,8-bis[(1S)-1-phenylethyl]-6,8-diazabicyclo[3.2.2]nonane-7,9-dione [Arcelli 2010]; 0.535 mM for (2S,5S)-3,11-bis[(1S)-1-phenylethyl]-2,3,5,6-tetrahydro-5,2-(epiminomethano)-3-benzazocine-4,12(1H)-dione [Arcelli 2010]; 0.58 mM for (2S,5S)-2-benzyl-3,11-bis[(1S)-1-phenylethyl]-2,3,5,6-tetrahydro-5,2-(epiminomethano)-3-benzazocine-4,12(1H)-dione [Arcelli 2010]; 2.2 mM for (2S,5S)-2-methyl-3,11-bis[(1S)-1-phenylethyl]-2,3,5,6-tetrahydro-5,2-(epiminomethano)-3-benzazocine-4,12(1H)-dione [Arcelli 2010]; 0.056 mM for 7,8-dideoxy-8-dodecylamino-3-hydroxy-5-octylimino-6-oxa-3-epi-australine (pH and temperature not specified in the publication) [Sanchez-Fernandez 2014]; 0.223 mM for 3,8-dibutylamino-7,8-dideoxy-5-octylimino-6-oxa-3-epi-australine (pH and temperature not specified in the publication) [Sanchez-Fernandez 2014]; 0.32 mM for 8-butylamino-7,8-dideoxy-3-hydroxy-5-octylimino-6-oxa-3-epi-australine (pH and temperature not specified in the publication) [Sanchez-Fernandez 2014]; 0.367 mM for 7,8-dideoxy-3,8-didodecylamino-5-octylimino-6-oxa-3-epi-australine (pH and temperature not specified in the publication) [Sanchez-Fernandez 2014]; 0.441 mM for 7,8-dideoxy-3,8-dioctylamino-5-octylimino-6-oxa-3-epi-australine (pH and temperature not specified in the publication) [Sanchez-Fernandez 2014]; 0.484 mM for 7,8-dideoxy-3-hydroxy-8-octylamino-5-octylimino-6-oxa-3-epi-australine (pH and temperature not specified in the publication) [Sanchez-Fernandez 2014]
KM in Prunus dulcis: 0.93 mM for 4-nitrophenyl-beta-D-fucoside [Dale 1985]; 2.5 mM for 4-nitrophenyl-beta-D-glucoside [Dale 1985]; 3.1 mM for 4-nitrophenyl-beta-D-xyloside [Dale 1985]; 15.7 mM for 4-nitrophenyl-beta-D-galactoside [Dale 1985]; 117 mM for cellobiose (increased Km if enzyme immobilized on cellulose) [Wiseman 1982]; 0.38 mM for oleuropein (enzyme immobilized on polysulphone capillary membranes, at pH 6.5 and 25°C) [Mazzei 2009]; 0.48 mM for oleuropein (free enzyme, at pH 6.5 and 25°C) [Mazzei 2009]
Localisation in Prunus dulcis: vesicle [Sanchez-Perez 2009]
Source tissue in Prunus dulcis: commercial preparation [Dale 1985]; seed [Cagnoni 2009, Scherpenzeel 2010, Mazzei 2009, Sanchez-Perez 2009]; cotyledon [Sanchez-Perez 2009]
Variants in Prunus dulcis: immobilization of the enzyme on chitosan-clay composite, crosslinking with glutaraldehyde, kinetic modeling of thermal inactivation and reactivity, overview [Chang 2007]
Subunits in Prunus dulcis: monomer (1 * 135000, SDS-PAGE) [Dale 1985]
Molecular weight in Prunus dulcis: 135000 Da (native PAGE, SDS-PAGE) [Dale 1985]
pH optimum in Prunus dulcis: 5.6 [Dale 1985, Wiseman 1982]; 3.5 (assay at) [Chang 2007]; 6.85 (assay at) [Arcelli 2010]
Temperature optimum in Prunus dulcis: 25 °C (assay at) [Chang 2007]; 37 °C (assay at) [Arcelli 2010]
Thermal stability in Prunus dulcis: thermal inactivation kinetics of free and immobilized enzyme, overview [Chang 2007]; 50 °C (half-life of the free enzyme is 44.9 min, of the dried-composite immobilized enzyme 134.2 min, and of the wet-composite immobilized enzyme 135.7 min) [Chang 2007]; 55 °C (half-life of the free enzyme is 28.4 min, of the dried-composite immobilized enzyme 88.0 min, and of the wet-composite immobilized enzyme 101.1 min) [Chang 2007]; 60 °C (half-life of the free enzyme is 13.4 min, of the dried-composite immobilized enzyme 78.3 min, and of the wet-composite immobilized enzyme 45.7 min) [Chang 2007]; 65 °C (half-life of the free enzyme is 1.1 min, of the dried-composite immobilized enzyme 7.4 min, and of the wet-composite immobilized enzyme 9.5 min) [Chang 2007]
Stability in Prunus dulcis: increased thermal stability by immobilization on concanavalin A-Sepharose, DEAE- or CM-Sephadex [Wiseman 1982]
Application in Prunus dulcis: synthesis (increased hydrolysis of cellobiose by immobilized enzyme preparation) [Wiseman 1982]; synthesis (use of enzyme for syntheses of pyridoxine glycosides in di-isopropylether. Synthesis of 7-O-(alpha-D-glucopyranosyl)pyridoxine, 7-O-(beta-D-glucopyranosyl)pyridoxine, 6-O-(alpha-D-glucopyranosyl)pyridoxine, 7-O-(alpha-D-galactopyranosyl)pyridoxine, 7-O-(beta-D-galactopyranosyl)pyridoxine, 6-O-(alpha-D-galactopyranosyl)pyridoxine, 7-O-(alpha-D-mannopyranosyl)pyridoxine, 7-O-(beta-D-mannopyranosyl)pyridoxine, 6-O-(alpha-D-mannopyranosyl)pyridoxine in yields ranging from 23% to 40%) [Charles 2009]; medicine (potential target for antidiabetic therapy) [Arcelli 2010]
Names used in Prunus dulcis: amygdalin hydrolase [Sanchez-Perez 2009]; family-1 beta-glycosidase [Sanchez-Perez 2009]; prunasin hydrolase [Sanchez-Perez 2009]; beta-glucosidase [Arcelli 2010]; CelB [Young 2008]; beta-Glcase [Sanchez-Fernandez 2014]

Protein in Arabidopsis thaliana: BGLU14 (Q9SLA0) [Turan 2008]; studied in [Nagano 2008, Sherameti 2008, Mohapatra 2010]; BGLU21 (Q9C525), BGLU22 (Q9C8Y9), BGLU23 (Q9SR37) [Ahn 2010]
Natural substrates and products in Arabidopsis thaliana: scopolin + H2O -> scopoletin + beta-D-glucose [Ahn 2010]; scopolin + H2O -> scopoletin + D-glucose [Ahn 2010]
Substrates and products in Arabidopsis thaliana: 2-nitrophenyl beta-D-glucopyranoside + H2O -> 2-nitrophenol + D-glucopyranose (95% relative activity) [Turan 2008]; 4-methylumbelliferyl-beta-D-glucopyranoside + H2O -> 4-methylumbelliferol + beta-D-glucopyranose (163% relative activity) [Turan 2008]; 4-nitrophenyl beta-D-glucopyranoside + H2O -> 4-nitrophenol + D-glucopyranose (100% relative activity) [Turan 2008]; amygdalin + H2O -> prunasin + D-glucose (48% relative activity) [Turan 2008]; beta-gentiobiose + H2O -> ? (6.3% relative activity) [Turan 2008]; D(+)cellobiose + H2O -> ? (6.3% relative activity) [Turan 2008]; necessity of the nucleophilic glutamic acid residue, located in the motif YITENG, for the substrate hydrolysis. The mutated recombinant beta-glucosidase isoenzyme shows no activity with p-nitrophenyl 1-thio-beta-D-glucopyranoside, p-nitrophenyl beta-D-mannopyranoside, p-nitrophenyl beta-D-galactopyranoside and arbutin [Turan 2008]; n-decyl-beta-D-glucopyranoside + H2O -> n-decanol + beta-D-glucopyranose (11% relative activity) [Turan 2008]; n-heptyl-beta-D-glucopyranoside + H2O -> n-heptanol + beta-D-glucopyranose (17% relative activity) [Turan 2008]; n-octyl-beta-D-glucopyranoside + H2O -> n-octanol + beta-D-glucopyranose (7% relative activity) [Turan 2008]; o-nitrophenyl-beta-D-fucopyranoside + H2O -> o-nitrophenol + beta-D-fucopyranose (117% relative activity) [Turan 2008]; o-nitrophenyl-beta-D-galactopyranoside + H2O -> o-nitrophenol + beta-D-galactopyranose (17% relative activity) [Turan 2008]; p-nitrophenyl-beta-D-fucopyranoside + H2O -> p-nitrophenol + beta-D-fucopyranose (71% relative activity) [Turan 2008]; prunasin + H2O -> D-mandelonitrile + beta-D-glucose (39% relative activity) [Turan 2008]; salicin + H2O -> ? (4.4% relative activity) [Turan 2008]; 2-nitrophenyl beta-D-glucopyranoside + H2O -> 2-nitrophenol + D-glucopyranose (83% activity compared to 4-nitrophenyl-beta-D-glucopyranoside) [Mohapatra 2010]; 4-nitrophenyl beta-D-glucopyranoside + H2O -> 4-nitrophenol + D-glucopyranose (100% activity) [Mohapatra 2010]; the enzyme does not hydrolyze 4-nitrophenyl-beta-D-galactoside, cellobiose, D-salicin, and galacturonic acid [Mohapatra 2010]; 4-MU-glucoside + H2O -> ? [Ahn 2010]; DIMBOA-glucoside + H2O -> ? [Ahn 2010]; esculin + H2O -> ? [Ahn 2010]
Activators (+) in Arabidopsis thaliana: jacalin-related lectin (isoform Pyk10 is localized in ER bodies and has beta-D-glucosidase and beta-D-fucosidase activities. Jacalin-related lectins regulate the size of the active Pyk10 complexes, with two types of lectins working antagonistically) [Nagano 2008]; protein PBPI (binding protein, interacts with beta-glucosidases and activates them) [Ahn 2010]; protein PBPII (binding protein, interacts with beta-glucosidases and activates them) [Ahn 2010]
Inhibitors (-) in Arabidopsis thaliana: gluconolactone (competitively inhibits with p-nitrophenyl-beta-D-glucopyranoside, o-nitrophenyl-beta-D-glucopyranoside, and 4-methylumbelliferyl-beta-D-glucopyranoside as substrates) [Turan 2008]; the enzyme is very tolerant to glucose inhibition [Turan 2008]; p-nitrophenyl-1-thio-beta-D-glucopyranoside (competitively inhibits with p-nitrophenyl-beta-D-glucopyranoside, o-nitrophenyl-beta-D-glucopyranoside, and 4-methylumbelliferyl-beta-D-glucopyranoside as substrates) [Turan 2008]; jacalin-related lectin (isoform Pyk10 is localized in ER bodies and has beta-D-glucosidase and beta-D-fucosidase activities. Jacalin-related lectins regulate the size of the active Pyk10 complexes, with two types of lectins working antagonistically) [Nagano 2008]
Ki in Arabidopsis thaliana: 2 mM for gluconolactone (with para-nitrophenyl-beta-D-glucopyranoside as substrate) [Turan 2008]; 2.2 mM for gluconolactone (with ortho-nitrophenyl-beta-D-glucopyranoside as substrate) [Turan 2008]; 4.7 mM for gluconolactone (with 4-methylumbelliferyl-beta-D-glucopyranoside as substrate) [Turan 2008]
KM in Arabidopsis thaliana: 0.78 mM for 4-methylumbelliferyl-beta-D-glucopyranoside [Turan 2008]; 1.9 mM for p-nitrophenyl-beta-D-glucopyranoside [Turan 2008]; 2.1 mM for o-nitrophenyl-beta-D-glucopyranoside [Turan 2008]; 0.73 mM for scopolin (native enzyme, pH 6, 37°C) [Ahn 2010]; 0.81 mM for scopolin (recombinant enzyme, pH 6, 37°C) [Ahn 2010]; 5.8 mM for esculin (native enzyme, pH 6, 37°C) [Ahn 2010]; 9.7 mM for esculin (recombinant enzyme, pH 6, 37°C) [Ahn 2010]
Specific activity in Arabidopsis thaliana: 20.34 µmol/min/mg (21fold purified recombinant beta-glucosidase) [Turan 2008]; 0.9 µmol/min/mg (crude extract, at pH 5.5 and 50°C) [Mohapatra 2010]; 148.5 µmol/min/mg (after 164.5fold purification, at pH 5.5 and 50°C) [Mohapatra 2010]
Expression in Arabidopsis thaliana: up-regulated (senescence-induced loss in photosynthesis enhances cell wall beta-glucosidase activity) [Mohapatra 2010]; down-regulated (BGLU22 by cold and mannitol) [Ahn 2010]; down-regulated (BGLU23 by NaCl and mannitol) [Ahn 2010]; up-regulated (BGLU21 by cold, 2,4-dichlorophenoxyacetate and methyl jasmonate) [Ahn 2010]; up-regulated (BGLU22 by NaCl, 2,4-dichlorophenoxyacetate and methyl jasmonate) [Ahn 2010]; up-regulated (BGLU23 by 2,4-dichlorophenoxyacetate and methyl jasmonate) [Ahn 2010]
Localisation in Arabidopsis thaliana: endoplasmic reticulum (isoform Pyk10 is localized in ER bodies and has beta-D-glucosidase and beta-D-fucosidase activities. Jacalin-related lectins regulate the size of the active Pyk10 complexes, with two types of lectins working antagonistically) [Nagano 2008]; cell wall [Mohapatra 2010]
Source tissue in Arabidopsis thaliana: seedling [Turan 2008]; hypocotyl [Sherameti 2008]; root (presence of isoform Pyk10 restricts root colonization by Piriformospora indica, resulting in repression of defence responses and the upregulation of responses leading to a mutualistic interaction between the two symbiotic partners) [Sherameti 2008]; leaf [Mohapatra 2010]; root (seedling) [Ahn 2010]
Post-translational modification in Arabidopsis thaliana: glycoprotein [Ahn 2010]
Subunits in Arabidopsis thaliana: x * 60000, SDS-PAGE, recombinant mutated beta-glucosidase [Turan 2008]
Molecular weight in Arabidopsis thaliana: 60000 Da (x * 60000, SDS-PAGE, recombinant mutated beta-glucosidase) [Turan 2008]; 58000 Da (SDS-PAGE) [Mohapatra 2010]; 59700 Da (BGLU 21, calculated from sequence) [Ahn 2010]; 59700 Da (BGLU 23, calculated from sequence) [Ahn 2010]; 59800 Da (BGLU 22, calculated from seuqence) [Ahn 2010]; 63000 Da (SDS-PAGE, recombinant glycosylated protein) [Ahn 2010]
pH optimum in Arabidopsis thaliana: 5.6 (recombinant mutated beta-glucosidase) [Turan 2008]; 5.5 [Mohapatra 2010, Ahn 2010]
pH range in Arabidopsis thaliana: 4.5-6.5 [Mohapatra 2010]
Temperature optimum in Arabidopsis thaliana: 40 °C (mutated recombinant beta-glucosidase) [Turan 2008]; 50 °C [Mohapatra 2010]; 35 °C [Ahn 2010]
Temperature range in Arabidopsis thaliana: 30-60 °C [Mohapatra 2010]
pH stability in Arabidopsis thaliana: 5-8.5 (mutated recombinant beta-glucosidase is fairly stable at pH 5.0 and 8.5, exhibiting 60 and 62% activities, respectively. It retains over 50% of the original activity between pH 4-7.5. Between pH values 6.0 and 7.2, it retains over 98% activity after incubation at 37°C for 2 h) [Turan 2008]; 5-7.5 [Ahn 2010]
Thermal stability in Arabidopsis thaliana: 42 °C (is fairly stable in 50 mM sodium acetate buffer, pH 5.6, at temperatures up to 42°C, while retaining only 48% of the original activity at 50°C for 10 min. It is completely inactivated upon incubation at 60°C for 10 min) [Turan 2008]; 60-90 °C (about 50% activity at 60°C, about 30% activity at 70°C, about 10% activity at 80°C, no activity at 90°C) [Mohapatra 2010]; 40 °C (95% activity) [Ahn 2010]; 50 °C (dramatical decrease of activity above 50°C) [Ahn 2010]
Cloning in Arabidopsis thaliana: native and mutated cDNA sequences cloned into vector pPICZalphaB and expressed in Pichia pastoris [Turan 2008]; cDNA expressed in insect cells, Baculovirus expression system [Ahn 2010]; cDNA is expressed in insect cells, Baculovirus expression system [Ahn 2010]
Purification in Arabidopsis thaliana: recombinant beta-glucosidase purified by gel filtration to apparent homogeneity, 21fold with an overall enzyme yield of 6.8% [Turan 2008]; ammonium sulfate precipitation, Concanavalin A-Sepharose column chromatography, Shodex-phenyl HIC-814 column chromatography, and Sephacryl S-200 gel filtration [Mohapatra 2010]
Names used in Arabidopsis thaliana: beta-D-glucoside glucohydrolase [Turan 2008]; beta-glucosidase [Turan 2008, Ahn 2010]; BGLU21 [Ahn 2010]; BGLU22 [Ahn 2010]; BGLU23 [Ahn 2010]

References:
[Sengupta 1991] Sengupta, S.; Ghosh, A.K.; Sengupta, S. Purification and characterization of a beta-glucosidase (cellobiase) from a mushroom Termitomyces clypeatus (1991), Biochim. Biophys. Acta, 1076, 215-220.
[Dale 1985] Dale, M.P.; Ensley, H.E.; Kern, K.; Sastry, K.A.R.; Byers, L.D. Reversible inhibitors of beta-glucosidase (1985), Biochemistry, 24, 3530-3539.
[Wiseman 1982] Wiseman, A. Fungal and other beta-D-glucosidases - their properties and applications (1982), Enzyme Microb. Technol., 4, 73-78.
[Chang 2007] Chang, M.Y.; Kao, H.C.; Juang, R.S. Thermal inactivation and reactivity of beta-glucosidase immobilized on chitosan-clay composite (2007), Int. J. Biol. Macromol., 43, 48-53.
[Turan 2008] Turan, Y. A pseudo-beta-glucosidase in Arabidopsis thaliana: correction by site-directed mutagenesis, heterologous expression, purification, and characterization (2008), Biochemistry (Moscow), 73, 912-919.
[Charles 2009] Charles, R.E.; Divakar, S. beta-Glucosidase catalyzed syntheses of pyridoxine glycosides (2009), Biosci. Biotechnol. Biochem., 73, 233-236.
[Nagano 2008] Nagano, A.J.; Fukao, Y.; Fujiwara, M.; Nishimura, M.; Hara-Nishimura, I. Antagonistic jacalin-related lectins regulate the size of ER body-type beta-glucosidase complexes in Arabidopsis thaliana (2008), Plant Cell Physiol., 49, 969-980.
[Sherameti 2008] Sherameti, I.; Venus, Y.; Drzewiecki, C.; Tripathi, S.; Dan, V.M.; Nitz, I.; Varma, A.; Grundler, F.M.; Oelmueller, R. PYK10, a beta-glucosidase located in the endoplasmatic reticulum, is crucial for the beneficial interaction between Arabidopsis thaliana and the endophytic fungus Piriformospora indica (2008), Plant J., 54, 428-439.
[Cagnoni 2009] Cagnoni, A.J.; Uhrig, M.L.; Varela, O. Synthesis of pentopyranosyl-containing thiodisaccharides. Inhibitory activity against beta-glycosidases (2009), Bioorg. Med. Chem., 17, 6203-6212.
[Scherpenzeel 2010] Scherpenzeel, M.; van den Berg, R.; Donker-Koopman, W.; Liskamp, R.; Aerts, J.; Overkleeft, H.; Pieters, R. Nanomolar affinity, iminosugar-based chemical probes for specific labeling of lysosomal glucocerebrosidase (2010), Bioorg. Med. Chem., 18, 267-273.
[Pal 2010] Pal, S.; Banik, S.P.; Ghorai, S.; Chowdhury, S.; Khowala, S. Purification and characterization of a thermostable intra-cellular beta-glucosidase with transglycosylation properties from filamentous fungus Termitomyces clypeatus (2010), Biores. Technol., 101, 2412-2420.
[Ghorai 2010] Ghorai, S.; Chowdhury, S.; Pal, S.; Banik, S.P.; Mukherjee, S.; Khowala, S. Enhanced activity and stability of cellobiase (beta-glucosidase: EC 3.2.1.21) produced in the presence of 2-deoxy-D-glucose from the fungus Termitomyces clypeatus (2010), Carbohydr. Res., 345, 1015-1022.
[Mazzei 2009] Mazzei, R.; Giorno, L.; Piacentini, E.; Mazzuca, S.; Drioli, E. Kinetic study of a biocatalytic membrane reactor containing immobilized beta-glucosidase for the hydrolysis of oleuropein (2009), J. Membr. Sci., 339, 215-223.
[Mohapatra 2010] Mohapatra, P.K.; Patro, L.; Raval, M.K.; Ramaswamy, N.K.; Biswal, U.C.; Biswal, B. Senescence-induced loss in photosynthesis enhances cell wall beta-glucosidase activity (2010), Physiol. Plant., 138, 346-355.
[Sanchez-Perez 2009] Sanchez-Perez, R.; Juergensen, K.; Motawia, M.S.; Dicenta, F.; Mueller, B.L. Tissue and cellular localization of individual beta-glycosidases using a substrate-specific sugar reducing assay (2009), Plant J., 60, 894-906.
[Arcelli 2010] Arcelli, A.; Balducci, D.; Porzi, G.; Sandri, M. Chiral piperazine-2,5-dione derivatives as effective alpha-glucosidase inhibitors. Part 4 (2010), Chem. Biodivers., 7, 225-228.
[Ahn 2010] Ahn, Y.O.; Shimizu, B.; Sakata, K.; Gantulga, D.; Zhou, C.; Zhou, Z.; Bevan, D.R.; Esen, A. Scopolin-hydrolyzing beta-glucosidases in roots of Arabidopsis (2010), Plant Cell Physiol., 51, 132-43.
[Hansson 2001b] Hansson, T.; Andersson, M.; Wehtje, E.; Adlercreutz, P. Influence of water activity on the competition between beta-glycosidase-catalysed transglycosylation and hydrolysis in aqueous hexanol (2001), Enzyme Microb. Technol., 29, 527-534.
[Young 2008] Young, D.D.; Nichols. J.; Kelly, R.M.; Deiters, A. Microwave activation of enzymatic catalysis (2008), J. Am. Chem. Soc., 130, 10048-10049.
[Sanchez-Fernandez 2014] Sanchez-Fernandez, E.M.; Alvarez, E.; Ortiz Mellet, C.; Garcia Fernandez, J.M. Synthesis of multibranched australine derivatives from reducing castanospermine analogues through the amadori rearrangement of gem-diamine intermediates: selective inhibitors of beta-glucosidase (2014), J. Org. Chem., 79, 11722-11728.